# NRTN
Organism: Homo sapiens
Protein name: Neurturin

Ligands in cell-cell communication lists:
RET (Proto-oncogene tyrosine-protein kinase receptor Ret): listed by HPMR (via LIANA); most lists have ligand and receptor the other way round